Reaction: coproporphyrin III [side 1] + H(+) [side 2] + ADP [side 2] + phosphate [side 2] = coproporphyrin III [side 2] + ATP [side 2] + H2O [side 2]
Mass and charge balanced. Transport between compartments.
Compounds:
- coproporphyrin III (MNXM164684; chebi:131725), C36H34N4O8, charge -4, SMILES CC1=C2/C=C3\N=C(/C=C4\N/C(=C\C5=N/C(=C\C(=C1CCC(=O)[O-])N2)C(C)=C5CCC(=O)[O-])C(C)=C4CCC(=O)[O-])C(CCC(=O)[O-])=C3C
- H(+) (MNXM1; mnx:PROTON), H, charge 1, SMILES [H+]
- ADP (MNXM40333; chebi:456216), C10H12N5O10P2, charge -3, SMILES NC1=NC=NC2=C1N=CN2[C@@H]1O[C@H](COP(=O)([O-])OP(=O)([O-])[O-])[C@@H](O)[C@H]1O
- phosphate (MNXM9; chebi:43474), HO4P, charge -2, SMILES [H]OP(=O)([O-])[O-]
- ATP (MNXM3; chebi:30616), C10H12N5O13P3, charge -4, SMILES NC1=NC=NC2=C1N=CN2[C@@H]1O[C@H](COP(=O)([O-])OP(=O)([O-])OP(=O)([O-])[O-])[C@@H](O)[C@H]1O
- H2O (WATER; mnx:WATER), H2O, charge 0, SMILES [H]O[H]

The same reaction in each source database:
- BiGG: ADP C10H12N5O10P2 [cytosol] + H+ [cytosol] + Phosphate [cytosol] + Coproporphyrin Iii [extracellular] = ATP C10H12N5O13P3 [cytosol] + H2O H2O [cytosol] + Coproporphyrin Iii [cytosol]
- VMH: Water [cytosol] + ATP [cytosol] + Coproporphyrin III [cytosol] => h [cytosol] + ADP [cytosol] + hydrogenphosphate [cytosol] + Coproporphyrin III [extracellular]

Names: Transport by Atb Binding Cassette Transporter ABCc2 into Extracellular Space

Source identifiers: BiGG C05770te, VMH C05770te
MetaNetX MNXR154959
